Relations of Homo sapiens CHAD in Comparative Toxicogenomics Database, through Pathway Commons

CHAD is affected by Arsenic [PMID 25304211]; cadmium atom [PMID 35301059]; cadmium dichloride [PMID 21457566, 33453195]; doxorubicin [PMID 37062353]; fonofos [PMID 22847954]; paracetamol [PMID 22230336, 33387578]; parathion [PMID 22847954]; sodium arsenite [PMID 29301061]; terbufos [PMID 22847954]; triclosan [PMID 30510588].